SEED subsystem: Cold shock, CspA family of proteins

A group of related proteins that are induced in response to temperature downshifts, enabling cells to adapt to cold temperatures. The number of csp genes per bacterial genome is highly diverse; during the duplication of the cspA family genes, they acquired different specificities of responding to temperature changes.

Literature:
The CspA family in Escherichia coli: multiple gene duplication for stress adaptation. Yamanaka K Molecular microbiology 1998 Jan, PMID 9484881